Pathway figure: CD19 is the linchpin between CXCR4, the BCR, and the actin cytoskeleton
Paper: CXCR4 signaling and function require the expression of the IgD-class B-cell antigen receptor. Martin Becker, et al. Proc Natl Acad Sci U S A. 2017 May 16;114(20):5231-5236. PMC5441763, Fig. 5
Text mining of the figure suggests these Homo sapiens genes: CD19, CXCL12, CXCR4, SYK, FOXO1

Caption: CD19 is the linchpin between CXCR4, the BCR, and the actin cytoskeleton. (A) Calcium flux measurement of WT (black) and CD19−/− (green) splenic B cells in response to 100 ng/mL CXCL12. (B) Migration of WT (black) and CD19−/− (green) splenic B cells toward CXCL12 over a period of 4 h. Calcium flux analyses in A and migration analysis in B are representative of four and six independent experiments, respectively. (C) Schematic representation shows plasma membrane localization of IgM and IgD on mature B cells and chemokine receptor CXCR4 that resides in the IgD–CD19 island. Upon engagement of CXCL12, CXCR4 triggers a multitude of signals including actin remodeling. As a result of actin remodeling, a Syk-dependent BCR signal, specifically through the IgD–BCR, is triggered, and a feedforward loop is initiated that induces Ca2+ influx, Akt/Foxo1 and Erk pathway activation in addition to F-actin reorganization. The later part of actin remodeling could also be initiated by cytoskeleton disruption using Lat-A, thus enabling the study of the effect of the chemokine-driven actin remodeling on the BCR.
